ethyl-3-(N-n-butyl-N-acetyl)aminopropionate
Culex quinquefasciatus, Comparative Toxicogenomics Database, MeSH C462400

Interactions in context:
- ethyl-3-(N-n-butyl-N-acetyl)aminopropionate results in increased activity of [OR136 protein binds to ORCO protein] (PMID 25349401)
